Pathway figure: Unfolding the role of autophagy in the cancer metabolism
Paper: Unfolding the role of autophagy in the cancer metabolism. Anchala Pandey, et al. Biochem Biophys Rep. 2021 Dec;28:101158. PMC8564564, F4
Text mining of the figure suggests these Homo sapiens genes: UVRAG, MTOR, BECN1

Caption: Autophagy participating in tumor progression and tumor inhibition. 1. Autophagy nurtures tumor progression by providing ATP to tumor cells. a. Autophagy directs glycolysis for ATP production. b. However, if glycolysis is not fully completed, it can be diverted to either glutaminolysis or pyruvate, and both can converge to the TCA cycle. c. Pyruvate can also be diverted to lactate and H+ production in anaerobic conditions or acetyl CoA production in aerobic conditions. Further, acetyl CoA can either be directly involved in the TCA cycle or undergo Free fatty acids (FFA) production. d. FFA is simplified by entering β-oxidation and eventually converges to the TCA cycle. e. The activated TCA cycle with provided raw materials from different stages of metabolic pathways produces NADH and ATP, which fuels oxidative phosphorylation and gives rise to ATP production. f. The complex macromolecules are recycled by autophagy and produce ATPs. 2. Autophagy inhibits tumor progression. a. JNK1 phosphorylates and deactivates Bcl-2, whereas DAPK phosphorylates and activates BECN1, thereby disrupting the Bcl-2-BECN1 complex and releases BECN1. b. p53 upregulating either UVRAG or Bif-1 that form multiprotein complex BECN1. c. the activated BECN1 further complexes with VPS-34 and promotes autophagosome formation. d. p53 subcellular localization gives contrasting results as p53 inside the nucleus activates AMPK promoting autophagy whereas in cytoplasm promotes mTOR, which inhibits autophagy.e. Autophagy promotes tumor inhibition by preventing p62 (SQSTM1) accumulation, DNA damage and activating the pentose phosphate pathway. NADPH activates the enzymes glutathione and impedes ROS production. (Abbreviations- FFA-Free fatty acids, JNK1- c Jun N Terminal Kinase, DAPK-Death Associated Protein Kinase, UVRAG-UV radiation resistance-associated gene, Bif-1-Bax-interacting factor-1, AMPK- AMP-Activated Protein Kinase, the mTOR-mechanistic target of rapamycin).
